A KEGG ortholog group

Pathways:
- MAPK signaling pathway (map04010)
- Cytokine-cytokine receptor interaction (map04060)
- FoxO signaling pathway (map04068)
- Cell cycle (map04110)
- Cellular senescence (map04218)
- TGF-beta signaling pathway (map04350)
- Osteoclast differentiation (map04380)
- Hippo signaling pathway (map04390)
- AGE-RAGE signaling pathway in diabetic complications (map04933)
- Leishmaniasis (map05140)
- Chagas disease (map05142)
- Malaria (map05144)
- Toxoplasmosis (map05145)
- Amoebiasis (map05146)
- Tuberculosis (map05152)
- Hepatitis B (map05161)
- Human T-cell leukemia virus 1 infection (map05166)
- Pathways in cancer (map05200)
- Proteoglycans in cancer (map05205)
- MicroRNAs in cancer (map05206)
- Colorectal cancer (map05210)
- Renal cell carcinoma (map05211)
- Pancreatic cancer (map05212)
- Chronic myeloid leukemia (map05220)
- Hepatocellular carcinoma (map05225)
- Gastric cancer (map05226)
- Inflammatory bowel disease (map05321)
- Rheumatoid arthritis (map05323)
- Hypertrophic cardiomyopathy (map05410)
- Dilated cardiomyopathy (map05414)
- Diabetic cardiomyopathy (map05415)

Diseases:
- Allograft rejection (H00083)
- Graft-versus-host disease (H00084)
- Camurati-Engelmann disease (H00434)
- Loeys-Dietz syndrome (H00800)

Functional classification:
- KEGG Orthology (KO) > Brite Hierarchies > Protein families: signaling and cellular processes > Cytokines and neuropeptides
- KEGG Orthology (KO) > Brite Hierarchies > Protein families: signaling and cellular processes > Glycosaminoglycan binding proteins
- Cytokines and neuropeptides > Cytokines > Transforming growth factors (RSTK binding)
- Glycosaminoglycan binding proteins > Heparan sulfate / Heparin > Growth factors/receptors

The ortholog described above: transforming growth factor beta-2
KEGG ortholog K13376
Symbol: TGFB2

Genes in model organisms:
- Homo sapiens (human): TGFB2
- Mus musculus (house mouse): Tgfb2
- Rattus norvegicus (rat): Tgfb2
- Danio rerio (zebrafish): tgfb2, tgfb5

References:
- Chen YG. Endocytic regulation of TGF-beta signaling. Cell Res 19:58-70 (2009) doi:10.1038/cr.2008.315
- Singla DK and Sun B. Transforming growth factor-beta2 enhances differentiation of cardiac myocytes from embryonic stem cells. Biochem Biophys Res Commun 332:135-41 (2005) doi:10.1016/j.bbrc.2005.04.098
- de Martin R et al. Complementary DNA for human glioblastoma-derived T cell suppressor factor, a novel member of the transforming growth factor-beta gene family. EMBO J 6:3673-7 (1987) PMID:3322813
